CMP-3-deoxy-D-manno-octulosonate biosynthesis in Edwardsiella ictaluri (strain 93-146)

Class: Nucleotide-sugar biosynthesis

Sub-pathway: CMP-3-deoxy-D-manno-octulosonate from 3-deoxy-D-manno-octulosonate and CTP
Step 1 of 1: 3-deoxy-manno-octulosonate cytidylyltransferase, gene kdsB (NT01EI_2447), UniProt C5BAD7, EC 2.7.7.38
  3-deoxy-alpha-D-manno-oct-2-ulosonate + CTP = CMP-3-deoxy-beta-D-manno-octulosonate + diphosphate [RHEA:23448]
  Location: Cytoplasm
  Evidence for the pathway: by sequence model
